Reaction: PMF [side 1] + Tyrosyl-Alaninyl-Phenylalanine [side 1] = PMF [side 2] + Tyrosyl-Alaninyl-Phenylalanine [side 2]
Mass and charge balanced. Transport between compartments.
Compounds:
- PMF (MNXM01; mnx:PMF), H, charge 1, SMILES [H+]
- Tyrosyl-Alaninyl-Phenylalanine (MNXM744958; biggM:tyralaphe), C21H25N3O5, charge 0, SMILES C[C@H](NC(=O)[C@H](N)CC1=CC=C(O)C=C1)C(=O)N[C@H](CC1=CC=CC=C1)C(=O)O

The same reaction in each source database:
- BiGG: H+ [cytosol] + Tyrosyl-Alaninyl-Phenylalanine [cytosol] = H+ [extracellular] + Tyrosyl-Alaninyl-Phenylalanine [extracellular]
- VMH: h [extracellular] + Tyrosyl-Alaninyl-Phenylalanine [extracellular] => h [cytosol] + Tyrosyl-Alaninyl-Phenylalanine [cytosol]

Names: Transport of TyrAlaPhe, Extracellular

Source identifiers: BiGG TYRALAPHEt, VMH TYRALAPHEt
MetaNetX MNXR163128
